30S ribosomal protein S15 (rpsO, PA4741)

Organism: Pseudomonas aeruginosa PAO1
Location: Cytoplasmic
General function: cellular protein metabolic process, translation
Specific function: structural constituent of ribosome, RNA binding

Gene Ontology:
Component: ribosome; intracellular
Function: structural constituent of ribosome; RNA binding
Process: cellular protein metabolic process; translation